A KEGG ortholog group

Pathways:
Cytokine-cytokine receptor interaction (map04060)

Functional classification:
KEGG Orthology (KO) > Brite Hierarchies > Protein families: signaling and cellular processes > Cytokines and neuropeptides
Cytokines and neuropeptides > Cytokines > Interleukins

This ortholog is interleukin 1 family member 10.
KEGG ortholog K05488
Symbol: IL1F10, FKSG75

Genes in model organisms:
Homo sapiens (human): IL38
Mus musculus (house mouse): Il1f10
Rattus norvegicus (rat): Il1f10

References:
Lin H et al. Cloning and characterization of IL-1HY2, a novel interleukin-1 family member. J Biol Chem 276:20597-602 (2001) PMID:11278614
